gutR regulon
Bacillus subtilis subsp. subtilis str. 168, Abasy Atlas

Regulator gene: BSU06140, transcriptional regulator of the glucitol operon

Activated targets (3):
- gutA (BSU06160), H+-glucitol symporter; prophage region 3: weak evidence
- gutB (BSU06150), sorbitol dehydrogenase: weak evidence
- ydjE (BSU06170), sugar kinase YdjE: weak evidence
